Possible Mus musculus genes, matched automatically to the figure's text: ag, Rela, Relb

Caption: Tax targets the NFκB pathway. A simplified schematic of NFκB signaling pathways highlighting regulatory proteins commonly targeted by viruses [,,]. HTLV-1 Tax targets the pathway at several points. (a) Tax leads to the activation of receptor-associated kinases that signal through the NFκB pathway [,]. (b) Tax directly binds to IKKγ (NEMO) which leads to constitutive phosphorylation and degradation of the NFκB repressor IκB []. (c) Tax activates and recruits IKKα to p100 stimulating phosphorylation, ubiquitination, and processing to p52 leading to nuclear translocation []. (d) Tax alters binding or recognition of a variety of transcription factors and DNA binding proteins increasing the number of genes regulated by the NFκB pathway [].
Paper: Targeting HTLV-1 Activation of NFκB in Mouse Models and ATLL Patients. Daniel A. Rauch, et al. Viruses. 2011 Jun;3(6):886-900. PMC3185776, F2
Pathway figure: Tax targets the NFKB pathway
